Caption: Insulin stimulates the IR‐Akt pathway activating Akt which phosphorylates Afadin at S1795. This allows the docking of HDAC6, which subsequently inhibits IR‐Akt signaling through regulation of total IR protein in a deacetylase‐dependent manner.Adipocytes lacking Afadin have increased IR availability due to the loss of HDAC6‐mediated inhibition, consequently enhancing insulin signaling and action.
Paper: Afadin is a scaffold protein repressing insulin action via HDAC6 in adipose tissue. Morten Lundh, et al. EMBO Rep. 2019 Aug;20(8):e48216. PMC6680131, F6
Pathway figure: Afadin is a scaffold protein repressing insulin action via HDAC6 in adipose tissue
